nfkb activation by nontypeable hemophilus influenzae
Signed pathway graph from BioCarta. Organism: Homo sapiens.
Genes (18): CXCL8, DUSP1, IL1B, MAP2K3, MAP2K6, MAP3K7, MAP4K4, MAPK11, MAPK14, MUC2, MUC5AC, MYD88, NR3C1, RELA, SMAD3, SMAD4, TLR2, TNF

- I-kappa-B-alpha/RELA/p50/ubiquitin promotes (+) protein ubiquitination (process); degradation (process)
- RELA/p50 activates or gives rise to (+) RELA/p50
- RELA/p50 promotes (+) degradation (process)
- NTHI activates or gives rise to (+) NTHI/TLR2/MYD88
- TGF-beta/TGF-beta-R1/TGF-beta-R2 is a complex of TGF-beta, TGF-beta-R1/TGF-beta-R2
- TGF-beta/TGF-beta-R1/TGF-beta-R2 activates or gives rise to (+) SMAD3
- SMAD3/SMAD4 is a complex of SMAD4, SMAD3
- SMAD3/SMAD4 activates or gives rise to (+) SMAD3/SMAD4
- SMAD3/SMAD4 activates transcription of (+) MUC2; MUC5AC
- TLR2/MYD88 activates or gives rise to (+) NTHI/TLR2/MYD88
- NTHI/TLR2/MYD88 activates or gives rise to (+) MAP3K7
- MAP3K7 activates or gives rise to (+) MAP2K3; MAP4K4
- MAP4K4 activates or gives rise to (+) IKKs
- IKKs promotes (+) protein ubiquitination (process)
- Dexamethasone/glucocorticoid receptor is a complex of NR3C1, decadron (tn)
- Dexamethasone/glucocorticoid receptor/Dexamethasone/glucocorticoid receptor is a complex of Dexamethasone/glucocorticoid receptor
- Dexamethasone/glucocorticoid receptor/Dexamethasone/glucocorticoid receptor activates or gives rise to (+) Dexamethasone/glucocorticoid receptor/Dexamethasone/glucocorticoid receptor
- Dexamethasone/glucocorticoid receptor/Dexamethasone/glucocorticoid receptor activates transcription of (+) DUSP1
- DUSP1 activates or gives rise to (+) MAPK14
- p300/CBP/RELA/p50 is a complex of p300/CBP, RELA/p50
- p300/CBP/RELA/p50 activates transcription of (+) MUC2; MUC5AC; IL1B; IL8; TNF
- p50/RELA/I-kappa-B-alpha promotes (+) protein ubiquitination (process)
- MAPK11 activates or gives rise to (+) MAPK11; MAPK14
- MAPK11 represses transcription of (-) IL1B; IL8; TNF
- MAP2K3 activates or gives rise to (+) MAPK14; MAP2K6
- MAP2K6 activates or gives rise to (+) MAPK14; MAP2K6; MAP2K3
- MAPK14 activates or gives rise to (+) MAPK11
- MAPK14 represses transcription of (-) IL1B; IL8; TNF
- TNF promotes (+) inflammatory response (process)
- IL8 promotes (+) inflammatory response (process)
- IL1B promotes (+) inflammatory response (process)